Regulated entity: PUM3
Type: protein
Organism: Homo sapiens
Identifier: Q15397
Protein name: Pumilio homolog 3

Curated causal relations that act on it:
1. Cap-binding complex (complex: NCBP2, NCBP1) represses the expression of PUM3 by post transcriptional regulation.
  Evidence (PMID 31320643; Homo sapiens): In addition to its role in bulk mRNA decay, CCR4-NOT can also catalyze the deadenylation or promote translational repression of specific mRNA targets to which it is recruited by RNA binding proteins, such as Nanos, Roquin and Puf/Pumilio proteins